# 3beta-hydroxycholanate 3-dehydrogenase (NAD+)
KEGG ortholog K22606
EC: 1.1.1.391

## Pathways
* Secondary bile acid biosynthesis (map00121)

## Functional classification
* Enzymes > 1. Oxidoreductases > 1.1  Acting on the CH-OH group of donors > 1.1.1  With NAD+ or NADP+ as acceptor > 1.1.1.391  3beta-hydroxycholanate 3-dehydrogenase (NAD+)

## Cross-references
* COG: COG1028

## References
* Devlin AS and Fischbach MA. A biosynthetic pathway for a prominent class of microbiota-derived bile acids. Nat Chem Biol 11:685-90 (2015) doi:10.1038/nchembio.1864
